A drug group

[Class]
Antibacterial
DG01787  Sulfonamide antibacterial

Name of this drug group: Mafenide
KEGG drug group DG00404

[Members]
D02351  Mafenide (USAN/INN)
D01166  Mafenide acetate (JAN/USP)  <US>
D04815  Homosulfamine

[Comment]
ATC code: D06BA03
